zinc and cadmium transporter
KEGG ortholog K16267
Symbol: zipB

## Functional classification
KEGG Orthology (KO) > Brite Hierarchies > Protein families: signaling and cellular processes > Transporters
Transporters > Other transporters > Electrochemical potential-driven transporters

## Cross-references
COG: COG0428
TC: 2.A.5.4.11

## References
Lin W et al. Selective electrodiffusion of zinc ions in a Zrt-, Irt-like protein, ZIPB. J Biol Chem 285:39013-20 (2010) PMID:20876577
